ZNF354A: pathway-derived functional interactions
Reactome functional interaction network. Organism: Homo sapiens.

ZNF354A is acted on by [expression control] CTCF, SIX5.